Organism: Homo sapiens

Regulation collected from pathway and interaction resources:
E2F4 (Transcription factor E2F4) regulates transcription of [this gene product] [HTRIdb; PMID 17531812]

Intercellular roles and location: ecm, intracellular, plasma membrane, secreted

Target: GLIPR1L1
Identifier: Q6UWM5
Protein name: GLIPR1-like protein 1